(+)-sabinol dehydrogenase
EC 1.1.1.228
Class: Oxidoreductases > Acting on the CH-OH group of donors > With NAD+ or NADP+ as acceptor
Systematic name: (+)-cis-sabinol:NAD+ oxidoreductase
Also called: (+)-cis-sabinol dehydrogenase

[Reaction]
- (+)-cis-sabinol + NAD+ = (+)-sabinone + NADH + H+

[Reactions in KEGG]
- (+)-cis-Sabinol + NAD+ <=> (+)-Sabinone + NADH + H+ (R03745)

[Substrates]
- (+)-cis-sabinol; NAD+

[Products]
- (+)-sabinone; NADH; H+

[Comment]
- NADP+ can also act, but more slowly. Involved in the biosynthesis of (+)-3-thujone and (-)-3-isothujone.

[History]
- EC 1.1.1.228 created 1990 (EC 1.1.1.182 created 1983, part incorporated 1990)

[References]
- Dehal SS and Croteau R. Metabolism of monoterpenes: specificity of the dehydrogenases responsible for the biosynthesis of camphor, 3-thujone, and 3-isothujone. Arch Biochem Biophys 258:287-91 (1987) PMID:3310901
